Kinetic measurements of one enzymatic reaction
Aspergillus awamori: xylan 1,4-beta-xylosidase (EC 3.2.1.37).
  forward direction; rate law Michaelis-Menten; pKa 3.96, kcat/Km(2,4-Dinitrophenyl-beta-D-xylopyranoside) 6.51e+04 ± 1e+04 M^-1 s^-1, kcat 14.3 ± 1.5 s^-1, Km(2,4-Dinitrophenyl-beta-D-xylopyranoside) 0.00022 ± 2e-05 M

Reaction: H2O + 2,4-Dinitrophenyl-beta-D-xylopyranoside <-> beta-D-Xylose + 2,4-Dinitrophenol (SABIO-RK)